GlnR regulon
Bacillus amyloliquefaciens FZB42, RegPrecise 3

Biological process: Nitrogen assimilation
Effector: Feedback-inhibited GlnA, glutamine synthetase
Regulator family: MerR
Regulator locus tag: RBAM_017250
Regulog: GlnR - Bacillales
Regulator type: Transcription factor
Regulation mode: repressor
Size: 5 genes in 2 operons
Method: comparative genomics reconstruction; positions are relative to the first gene's start codon

Regulated operons:
- glnR-glnA. Sites: ATGTTAAGATTCCTTACAT at -83 (score 5.3); TTGACACAAAATATAACAT at -60 (score 5). Genes: glnR (RBAM_017250): Transcriptional regulator of nitrogen excess response, MerR family; glnA (RBAM_017260): Glutamine synthetase type I (EC 6.3.1.2).
- ureA-ureB-ureC. Site: ATGTAACCTTTCTTCACAT at -204 (score 4.8). Genes: ureA (RBAM_033830): Urease gamma subunit (EC 3.5.1.5); ureB (RBAM_033820): Urease beta subunit (EC 3.5.1.5); ureC (RBAM_033810): Urease alpha subunit (EC 3.5.1.5).
